EC 1.4.9.2, aralkylamine dehydrogenase (SABIO-RK enzyme)
Other names: aralkylamine:acceptor oxidoreductase (deaminating); aromatic amine dehydrogenase; dehydrogenase, arylamine; tyramine dehydrogenase; aromatic amine dehydrogenase; aralkylamine:(acceptor) oxidoreductase (deaminating)
Class: Oxidoreductases > Acting on the CH-NH(2) group of donors > With a copper protein as acceptor

Reactions measured:
- H2O + Acceptor + RCH2NH2 <-> NH3 + Aldehyde + Reduced acceptor
- H2O + O2 + Tyramine <-> NH3 + H2O2 + 4-Hydroxyphenylacetaldehyde
- H2O + 2-Phenylethylamine + Acceptor <-> NH3 + Phenylacetaldehyde + Reduced acceptor
- H2O + O2 + Dopamine <-> NH3 + H2O2 + 3,4-Dihydroxyphenylacetaldehyde
- H2O + Acceptor + Tyramine <-> NH3 + Reduced acceptor + 4-Hydroxyphenylacetaldehyde
- H2O + Tyramine + Oxidized azurin <-> NH3 + 4-Hydroxyphenylacetaldehyde + Reduced azurin